Organism: Homo sapiens

Regulation collected from pathway and interaction resources:
- Binding partners, no direction known: NFKBIB [CancerCellMap, HPRD, NetPath, SPIKE, Wang; PMID 14743216, 17145710]

Intercellular roles and location: intracellular
NetPath pathways: Tumor necrosis factor (TNF) alpha

Target: MTIF2
Identifier: P46199
Protein name: Translation initiation factor IF-2, mitochondrial